Pathway: pentose phosphate pathway
Organism: Oryza sativa subsp. indica (Rice)

Class: Carbohydrate degradation

Sub-pathway: D-ribulose 5-phosphate from D-glucose 6-phosphate (oxidative stage)
Step 2 of 3: Probable 6-phosphogluconolactonase 1, gene OsI_011697, UniProt A2XI04, EC 3.1.1.31
  6-phospho-D-glucono-1,5-lactone + H2O = 6-phospho-D-gluconate + H(+) [RHEA:12556]
  Function: Hydrolysis of 6-phosphogluconolactone to 6-phosphogluconate.
Step 2 of 3: Probable 6-phosphogluconolactonase 2, gene OsI_025867, UniProt A2YNH4, EC 3.1.1.31
  6-phospho-D-glucono-1,5-lactone + H2O = 6-phospho-D-gluconate + H(+) [RHEA:12556]
Step 2 of 3: Probable 6-phosphogluconolactonase 4, chloroplastic, gene OsI_031067, UniProt A2Z3C4, EC 3.1.1.31
  6-phospho-D-glucono-1,5-lactone + H2O = 6-phospho-D-gluconate + H(+) [RHEA:12556]
  Location: Plastid, chloroplast
  Function: Hydrolysis of 6-phosphogluconolactone to 6-phosphogluconate.
Step 2 of 3: Probable 6-phosphogluconolactonase 3, chloroplastic, gene OsI_30141, UniProt A2YXS5, EC 3.1.1.31
  6-phospho-D-glucono-1,5-lactone + H2O = 6-phospho-D-gluconate + H(+) [RHEA:12556]
  Location: Plastid, chloroplast
